Zfp385a (MGI:MGI:1352495)
GO-CAM causal activity model. Organism: Mus musculus.

Annotated activities:
- Zfp385a has mRNA 3'-UTR binding; input Itpr1 [direct assay: PMID 16286649]
- Zfp385a acts causally upstream of or within platelet formation [mutant phenotype: PMID 11927637]
- Zfp385a acts causally upstream of or within locomotory behavior [mutant phenotype: PMID 17383763]
- Zfp385a acts causally upstream of or within megakaryocyte development (results in development of megakaryocyte) [mutant phenotype: PMID 11927637]
- Zfp385a acts causally upstream of or within mRNA localization resulting in post-transcriptional regulation of gene expression (primary input Itpr1) [mutant phenotype: PMID 16286649]
- Zfp385a acts causally upstream of or within intracellular mRNA localization (primary input Itpr1) [mutant phenotype: PMID 16286649]
- Zfp385a acts causally upstream of or within regulation of cytoplasmic translation (input Cebpa) [mutant phenotype: PMID 18418387]
- Zfp385a acts causally upstream of or within learning or memory [mutant phenotype: PMID 17383763]
- Zfp385a acts causally upstream of or within positive regulation of fat cell differentiation [mutant phenotype: PMID 18418387]
- Zfp385a acts causally upstream of or within hemostasis [mutant phenotype: PMID 11927637]
- Zfp385a acts causally upstream of or within platelet alpha granule organization (occurs in megakaryocyte) [mutant phenotype: PMID 11927637]
Other statements:
- Zfp385a (located in dendrite) [direct assay: PMID 16286649]
- Zfp385a (located in neuronal cell body) [direct assay: PMID 16286649]